O1a-O2x:*-P1b:C1c-C1y; P1b-P1b:O1c+*-*+O2x:O1c+O1c+O2b-O1c+O1c+O2x
KEGG reaction class RC00763 (atom-type changes at the reaction centre, the different atoms and the matched atoms)

[Substrate-product pairs]
  DL-Glycerol 1-phosphate / Glycerol 1,2-cyclic phosphate
  Dihydroneopterin phosphate / 7,8-Dihydroneopterin 2',3'-cyclic phosphate

[Reactions]
  Glycerol 1,2-cyclic phosphate + H2O <=> DL-Glycerol 1-phosphate (R02648)
  7,8-Dihydroneopterin 2',3'-cyclic phosphate + H2O <=> Dihydroneopterin phosphate (R10344)

[Pathways]
  Folate biosynthesis (rn00790)
  Metabolic pathways (rn01100)

[Orthologs]
  7,8-dihydroneopterin 2',3'-cyclic phosphate phosphodiesterase [EC:3.1.4.56] (K17487)
